Organism: Escherichia coli K-12 MG1655
Source: RegulonDB 14.5
Location: 1888017-1889746, reverse strand
Promoter sequences: the transcription start is the capital letter

Genes in order:
1. fadD (b1805): long-chain-fatty-acid—CoA ligase
2. sroD (None)

Transcription units:
- fadD, sroD, from promoter fadDp (sigma70), start -61 from fadD, sequence cgcttcgcaaccttttcgttgggtaattatcaagctggtatgatgagttaatattatgttAacggcatgtatatcatttgg; activated by ppGpp, CRP-cyclic-AMP; repressed by ArcA-phosphorylated, FadR; ends at a mapped terminator. Weak evidence, PMID 1460045, 2681190, 10652104, 23029459.

Operon: fadD-sroD
